MCU (Homo sapiens): relations recorded in PhosphoSitePlus

MCU has its phosphorylation controlled by PRKAA1 [PMID 30858581]; PRKCB [PMID 26341627, 32499574]; PRKCD [PMID 26341627, 32499574]; PRKCE [PMID 26341627, 32499574].